Obesity, ER stress, miRNAs and endothelial function
MicroRNAs and obesity-induced endothelial dysfunction: key paradigms in molecular therapy. Karima Ait-Aissa, et al. Cardiovasc Diabetol. 2020;19:136. PMC7488343, Fig. 7

Obesity, ER stress, miRNAs and endothelial function. Under ER stress, BIP will activate the three UPR sensor pathways that are initiated by PERK, ATF6, and IRE1. MicroRNAs involved in the UPR pathway and evidenced linkage to obesity and endothelial dysfunction are listed in this diagram. miR-30d, miR-181a, and miR-199a-5p have all been shown to directly target BIP. MiR-204, miR-23a, miR-27a and miR-24 directly target and inhibit PERK signaling, which then causes ER-stress-induced cell death. ATF4, located downstream of PERK, is directly inhibited by miR-214 and miR-663. CHOP, which is regulated by ATF4, is suppressed by miR-211. IRE1α and its downstream signaling XBP1 make up the second arm of the UPR; the former is targeted by miR-1291, miR-23a, miR-27a and miR-24, while the latter is targeted by miR-214. Finally, in the third arm of UPR, miR-221, miR-145 and miR-494 directly target ATF6. ER: endoplasmic reticulum; ATF6: Activating transcription factor 6; IRE1α inositol requiring enzyme 1 alpha; and PERK protein kinase-like ER kinase; BIP: Binding Immunoglobulin Protein, also known as GRP78; UPR: unfolded protein response, ATF 4: Activating transcription factor 4; CHOP: CCAAT-enhancer-binding protein homologous protein; XBP1: X box binding protein 1; EI2 α: Eukaryotic Initiation Factor 2 alpha

Automatic matches of the figure's words to Homo sapiens gene names (unchecked): ATF6, XBP1, ATF4
